Pathway: 1,6-anhydro-N-acetylmuramate degradation
Organism: Escherichia coli (strain ATCC 8739 / DSM 1576 / NBRC 3972 / NCIMB 8545 / WDCM 00012 / Crooks)

Class: Amino-sugar metabolism

Member: Anhydro-N-acetylmuramic acid kinase, gene anmK (EcolC_1989), UniProt B1IQB4, EC 2.7.1.170
  1,6-anhydro-N-acetyl-beta-muramate + ATP + H2O = N-acetyl-D-muramate 6-phosphate + ADP + H(+) [RHEA:24952]
  Function: Catalyzes the specific phosphorylation of 1,6-anhydro-N-acetylmuramic acid (anhMurNAc) with the simultaneous cleavage of the 1,6-anhydro ring, generating MurNAc-6-P. Is required for the utilization of anhMurNAc either imported from the medium or derived from its own cell wall murein, and thus plays a role in cell wall recycling.
  Evidence for the pathway: by sequence model
Member: N-acetylmuramic acid 6-phosphate etherase, gene murQ (EcolC_1251), UniProt B1IX44, EC 4.2.1.126
  N-acetyl-D-muramate 6-phosphate + H2O = N-acetyl-D-glucosamine 6-phosphate + (R)-lactate [RHEA:26410]
  Function: Specifically catalyzes the cleavage of the D-lactyl ether substituent of MurNAc 6-phosphate, producing GlcNAc 6-phosphate and D-lactate. Together with AnmK, is also required for the utilization of anhydro-N-acetylmuramic acid (anhMurNAc) either imported from the medium or derived from its own cell wall murein, and thus plays a role in cell wall recycling.
  Evidence for the pathway: by sequence model
